Curated chemical-gene interactions, Comparative Toxicogenomics Database
Organism: Bos taurus

The compound binds to protein:
- AR (PMID 10435283)

Compound: Linuron (MeSH D008044)
